NR1H4, nuclear receptor subfamily 1, group H, member 4 (Homo sapiens)

Lipid-related gene in the LIPID MAPS Proteome Database (LMP000478). Gene ID 9971. UniProt Q96RI1.

Synonyms: BAR; FXR; HRR-1; HRR1; RIP14
Map Location: 12q23.1
Summary: This gene encodes a ligand-activated transcription factor, which shares structural features in common with nuclear hormone receptor family, such as a DNA-binding domain that targets the receptor to specific DNA sequences, and a ligand-binding domain, which interacts directly with the ligand and contains a ligand-dependent transcriptional activation domain. This protein functions as a receptor for bile acids, and when bound to bile acids, regulates the expression of genes involved in bile acid synthesis and transport. Alternatively spliced transcript variants encoding different isoforms have been described for this gene. [provided by RefSeq, Aug 2011]
Function: Ligand-activated transcription factor. Receptor for bile acids such as chenodeoxycholic acid, lithocholic acid and deoxycholic acid. Represses the transcription of the cholesterol 7-alpha-hydroxylase gene (CYP7A1) through the induction of NR0B2 or FGF19 expression, via two distinct mechanisms. Activates the intestinal bile acid-binding protein (IBABP). Activates the transcription of bile salt export pump ABCB11 by directly recruiting histone methyltransferase CARM1 to this locus. {ECO
Ptm: Methylation may increase transactivation of target genes.
Similarity: Belongs to the nuclear hormone receptor family. NR1 subfamily.
Similarity: Contains 1 nuclear receptor DNA-binding domain.
Subcellular Location: Nucleus .
Subunit: Heterodimer of NR1H4 and RXR. After activation by agonist binding, interacts with a coactivator, NCOA1 or NCOA2 (By similarity). Interacts with CARM1 and SMARD1. {ECO
KEGG pathways: Bile secretion
Reactome pathways: PPARA activates gene expression
GO function: bile acid binding (ISS); bile acid receptor activity (IDA); chenodeoxycholic acid binding (IDA); ligand-activated sequence-specific DNA binding RNA polymerase II transcription factor activity (ISS); ligand-dependent nuclear receptor binding (TAS); peptide binding (IEA); RNA polymerase II distal enhancer sequence-specific DNA binding (IDA); RNA polymerase II distal enhancer sequence-specific DNA binding transcription factor activity (IDA); RNA polymerase II transcription factor binding transcription factor activity involved in positive regulation of transcription (IDA); sequence-specific DNA binding (IDA); sequence-specific DNA binding transcription factor activity (TAS); steroid hormone receptor activity (IEA); thyroid hormone receptor activity (IEA); transcription coactivator activity (TAS); transcription corepressor activity (TAS); zinc ion binding (IEA)
GO process: bile acid metabolic process (IEA); cellular response to acid chemical (IDA); cellular response to organonitrogen compound (ISS); digestive tract development (IEA); gene expression (TAS); intracellular bile acid receptor signaling pathway (IDA); intracellular receptor signaling pathway (ISS); negative regulation of bile acid biosynthetic process (IDA); negative regulation of transcription from RNA polymerase II promoter (ISS); nitrogen catabolite activation of transcription from RNA polymerase II promoter (IC); positive regulation of ammonia assimilation cycle (IEA); positive regulation of glutamate metabolic process (ISS); positive regulation of transcription from RNA polymerase II promoter (IMP); regulation of bile acid biosynthetic process (TAS); regulation of carbohydrate metabolic process (IEA); regulation of cholesterol metabolic process (TAS); regulation of urea metabolic process (ISS); response to glucose (IEA); response to lipopolysaccharide (IEA); signal transduction (TAS); transcription initiation from RNA polymerase II promoter (TAS)
GO component: nuclear euchromatin (IDA); nucleoplasm (TAS)
Domains: Nuclear hormone receptor, ligand-binding; Nuclear hormone receptor, ligand-binding, core; Steroid hormone receptor; Thyroid hormone receptor; Zinc finger, NHR/GATA-type; Zinc finger, nuclear hormone receptor-type